Organism: Homo sapiens
Source: DisGeNet, disease

Members (3):
CASR, GCM2, PTH

Category: Hypoparathyroidism familial isolated